Compound: 1-Acyl-sn-glycero-3-phosphoglycerol
KEGG compound C18126

Properties
  Formula: C7H14O9PR

Reactions
  Acyl-CoA + 1-Acyl-sn-glycero-3-phosphoglycerol <=> CoA + Phosphatidylglycerol (R09036, EC 2.3.1.-)

Pathways
  Glycerophospholipid metabolism (map00564)

Classification
  Lipids > GP  Glycerophospholipids > GP04 Glycerophosphoglycerols > GP0405 Monoacylglycerophosphoglycerols

Cross-references
  PubChem: 96024343
